MNXR186886: reaction in the MetaNetX namespace

Reaction: a [PchE non-ribosomal peptide synthase] + L-cysteinyl-5'-AMP = AMP
Not balanced or not checked.
Compounds:
- a [PchE non-ribosomal peptide synthase] (MNXM12589; metacycM:PchE), C14H25N3O8PS*2, charge -1, SMILES [*]N[C@@H](COP(=O)([O-])OCC(C)(C)[C@@H](O)C(=O)NCCC(=O)NCCS)C([*])=O
- L-cysteinyl-5'-AMP (MNXM7232; chebi:144924), C13H19N6O8PS, charge 0, SMILES NC1=NC=NC2=C1N=CN2[C@@H]1O[C@H](COP(=O)([O-])OC(=O)[C@@H]([NH3+])CS)[C@@H](O)[C@H]1O
- AMP (MNXM728294; chebi:456215), C10H12N5O7P, charge -2, SMILES NC1=NC=NC2=C1N=CN2[C@@H]1O[C@H](COP(=O)([O-])[O-])[C@@H](O)[C@H]1O

The same reaction in each source database:
- ModelSEED rxn46457: cysteine-AMP + PchE = AMP + H+
